LINC00703 (Homo sapiens): relations recorded in Comparative Toxicogenomics Database

LINC00703 is affected by benzo[a]pyrene [PMID 30157460].